Pathway: tricarboxylic acid cycle
Organism: Mycobacterium tuberculosis (strain ATCC 35801 / TMC 107 / Erdman)

Class: Carbohydrate metabolism

Sub-pathway: isocitrate from oxaloacetate
Step 1 of 2: 2-methylcitrate dehydratase, gene ERDMAN_1266, UniProt H8F0D6, EC 4.2.1.79, 4.2.1.3
  (2S,3S)-2-methylcitrate = 2-methyl-cis-aconitate + H2O [RHEA:17725] PMID:16689789
  citrate = D-threo-isocitrate [RHEA:10336]
  Evidence for the pathway: curator inference
Step 1 of 2: 2-methylcitrate synthase, gene gltA1 (ERDMAN_1267), UniProt H8F0D7, EC 2.3.3.5, 2.3.3.16
  propanoyl-CoA + oxaloacetate + H2O = (2S,3S)-2-methylcitrate + CoA + H(+) [RHEA:23780] PMID:16689789
  oxaloacetate + acetyl-CoA + H2O = citrate + CoA + H(+) [RHEA:16845] PMID:16689789
  Function: Involved in the catabolism of short chain fatty acids (SCFA) via the tricarboxylic acid (TCA)(acetyl degradation route) and via the 2-methylcitrate cycle I (propionate degradation route). Catalyzes the Claisen condensation of propionyl-CoA and oxaloacetate (OAA) to yield 2-methylcitrate (2-MC) and CoA. Also catalyzes the condensation of oxaloacetate with acetyl-CoA.
  Evidence for the pathway: curator inference (PMID:16689789)
